# mmu-miR-3084-3p

Organism: Mus musculus
Source: miRTarBase
Content: experimentally tested microRNA to target interactions; genes are those of the organism named

Weak evidence from HITS-CLIP, PMID 21258322 (8):
- Afmid (arylformamidase)
- Mtif2 (mitochondrial translational initiation factor 2)
- Pin1 (peptidyl-prolyl cis/trans isomerase, NIMA-interacting 1)
- Rangap1 (RAN GTPase activating protein 1)
- Rmi2 (RecQ mediated genome instability 2)
- Ssr1 (signal sequence receptor, alpha)
- Trappc9 (trafficking protein particle complex 9)
- Zfp329 (zinc finger protein 329)

Weak evidence from HITS-CLIP, PMID 25083871 (6):
Eaf1 Bcl6 Wdr26 Trim72 Mfhas1 Bbx
